MIR6753 (Homo sapiens): relations recorded in Comparative Toxicogenomics Database
Gene-to-gene relations here were derived automatically, often by joining two papers through a shared chemical. They need not mean that one gene acts on the other.

MIR6753 has its expression controlled by NAT10 [PMID 35877022].
MIR6753 is affected by 17beta-estradiol [PMID 30328349].